MRPS28
Organism: Homo sapiens
Identifier: Q9Y2Q9
Protein name: Small ribosomal subunit protein bS1m

Regulation collected from pathway and interaction resources:
1. MYC (Myc proto-oncogene protein) activates MRPS28 [SPIKE; PMID 17093053]
2. AR (Androgen receptor) regulates transcription of MRPS28 [HTRIdb; PMID 20610535]

Intercellular roles and location: intracellular